Reaction: H2O + (R)-alpha-Cyano(6-methoxy-2-naphthyl)-methyl-(2R)-2-(4-chlorophenyl)-3-methyl butanoate <-> (R)-alpha-Cyano(6-methoxy-2-naphthyl)-methanol + (2R)-2-(4-Chlorophenyl)-3-methyl butanoate (SABIO-RK)

Homo sapiens: carboxylesterase (EC 3.1.1.1), CES2 (O00748). Source: Characterization of pyrethroid hydrolysis by the human liver carboxylesterases hCE-1 and hCE-2 (PMID 16359636).
  - H2O + (R)-alpha-Cyano(6-methoxy-2-naphthyl)-methyl-(2R)-2-(4-chlorophenyl)-3-methyl butanoate => (R)-alpha-Cyano(6-methoxy-2-naphthyl)-methanol + (2R)-2-(4-Chlorophenyl)-3-methyl butanoate; tissue liver; rate law Michaelis-Menten; recombinant; pH 8, 37 °C; kcat/Km((R)-alpha-Cyano(6-methoxy-2-naphthyl)-methyl-(2R)-2-(4-chlorophenyl)-3-methyl butanoate) 9333 ± 2667 M^-1 s^-1, Km((R)-alpha-Cyano(6-methoxy-2-naphthyl)-methyl-(2R)-2-(4-chlorophenyl)-3-methyl butanoate) 9e-07 ± 3e-07 M, kcat 0.0085 ± 0.001667 s^-1
Homo sapiens: carboxylesterase (EC 3.1.1.1), CES1 (P23141). Source: Characterization of pyrethroid hydrolysis by the human liver carboxylesterases hCE-1 and hCE-2 (PMID 16359636).
  - (R)-alpha-Cyano(6-methoxy-2-naphthyl)-methyl-(2R)-2-(4-chlorophenyl)-3-methyl butanoate + H2O => (R)-alpha-Cyano(6-methoxy-2-naphthyl)-methanol + (2R)-2-(4-Chlorophenyl)-3-methyl butanoate; tissue liver; rate law Michaelis-Menten; recombinant; pH 8, 37 °C; kcat/Km((R)-alpha-Cyano(6-methoxy-2-naphthyl)-methyl-(2R)-2-(4-chlorophenyl)-3-methyl butanoate) 2500 ± 500 M^-1 s^-1, Km((R)-alpha-Cyano(6-methoxy-2-naphthyl)-methyl-(2R)-2-(4-chlorophenyl)-3-methyl butanoate) 7e-07 ± 2e-07 M, kcat 0.001667 ± 0.0003333 s^-1